Pathway figure: Ferroptosis Mediated by Lipid Reactive Oxygen Species: A Possible Causal Link of Neuroinflammation to Neurological Disorders
Paper: Ferroptosis Mediated by Lipid Reactive Oxygen Species: A Possible Causal Link of Neuroinflammation to Neurological Disorders. Ying Cheng, et al. Oxid Med Cell Longev. 2021;2021:5005136. PMC8557075, F2

Caption: Putative pathway for ferroptosis participates in neuroinflammation to neurological disorders. Damage-associated molecular pattern (DAMP) molecules (e.g., ROS, cfDNA, HMGB1, ITs, and PGs) produced in the process of ferroptosis activate glial cells by activating neuroimmune pathways. Activated glial cells produce a series of inflammatory factors which contribute to neuronal damage and a series of neurological disorders, such as Alzheimer's disease, Parkinson's disease, Huntington's disease, and stroke.
